Tetrahydrofolate interconversion in Ehrlichia ruminantium (strain Gardel)

Class: One-carbon metabolism

Member: Bifunctional protein FolD, gene folD (ERGA_CDS_06980), UniProt Q5FG00, EC 1.5.1.5, 3.5.4.9
  (6R)-5,10-methylene-5,6,7,8-tetrahydrofolate + NADP(+) = (6R)-5,10-methenyltetrahydrofolate + NADPH [RHEA:22812]
  (6R)-5,10-methenyltetrahydrofolate + H2O = (6R)-10-formyltetrahydrofolate + H(+) [RHEA:23700]
  Function: Catalyzes the oxidation of 5,10-methylenetetrahydrofolate to 5,10-methenyltetrahydrofolate and then the hydrolysis of 5,10-methenyltetrahydrofolate to 10-formyltetrahydrofolate.
  Evidence for the pathway: by sequence model
Member: Serine hydroxymethyltransferase, gene glyA (ERGA_CDS_07110), UniProt Q5FG30, EC 2.1.2.1
  (6R)-5,10-methylene-5,6,7,8-tetrahydrofolate + glycine + H2O = (6S)-5,6,7,8-tetrahydrofolate + L-serine [RHEA:15481]
  Cofactors: pyridoxal 5'-phosphate
  Location: Cytoplasm
  Evidence for the pathway: by sequence model
